Organism: Arabidopsis thaliana
Assembly: Heterooctamer

Components:
LSM4 (Sm-like protein LSM4, UniProt F4K4E3), 1 copy
LSM2 (Sm-like protein LSM2, UniProt Q1H595), 1 copy
LSM1A (Sm-like protein LSM1A, UniProt Q945P8), 1 copy
PAT1H2 (Protein PAT1 homolog 2, UniProt Q94C98), 1 copy
LSM5 (Sm-like protein LSM5, UniProt Q9FKB0), 1 copy
LSM3A (Sm-like protein LSM3A, UniProt Q9LMN4), 1 copy
LSM6A (Sm-like protein LSM6A, UniProt Q9M1Z3), 1 copy
LSM7 (Sm-like protein LSM7, UniProt Q9SI54), 1 copy

Evidence: biological system reconstruction evidence based on inference from background scientific knowledge used in manual assertion (ECO:0005547)
References: PMID 25603932, PMID 23620288, PMID 23221597

Complex: LSM1-7-PAT1 complex, variant LSM1A-LSM3A-LSM6A-PAT1H2
Complex Portal accession: CPX-1399

A cytoplasmic complex essential for P-body formation and deadenylation-dependent decapping of mRNA thereby regulating mRNA decay and subsequent degradation by the 5-to-3-prime pathway. Loss of LMS1 subunits leads to a range of severe developmental abnormalities.

Properties: Based on data from mammalian and yeast orthologues the LSM1-7 ring forms first and subsequently binds Pat1 and the relevant mRNA. Arabidopsis has 2 loci for LSM1, LSM3 & LSM6 each and 3 for PAT1 resulting in a large range of variants.

Gene Ontology: P-body (GO:0000932); Lsm1-7-Pat1 complex (GO:1990726); mRNA binding (GO:0003729); deadenylation-dependent decapping of nuclear-transcribed mRNA (GO:0000290)